PRKCE (Homo sapiens): relations recorded in HumanCyc
Pathway Commons derived these pairs by rule from the database's reactions. Any PMIDs belong to those reactions, and may not test the pair.

PRKCE catalyses a step that follows the step catalysed by OGA [PMID 11788610].